Organism: Homo sapiens

Regulation collected from pathway and interaction resources:
1. FOSL2+JUN complex induces transcription of [this gene product] [DoRothEA-A, ExTRI, GEREDB, HTRI, NTNU.Curated, TFactS, TRRUST; PMID 10809726, 10842315, 11092885, 11278336, 11901151, 11980644, 12016158, 12057991, 15525691, 15569856, 15772294, 15833882, 15994313, 16001969, 16339564, 16399783, 16424122, 16572115, 17363560, 17556653, 18032824, 18294142, 18367585, 18936204, 18945810, 20042607, 20237399, 20847443, 21104307, 22472290, 23172667, 23523690, 24967690, 9620167, 9988750]
2. FOSL2+JUNB complex induces transcription of [this gene product] [DoRothEA-A, ExTRI, GEREDB, HTRI, NTNU.Curated, TFactS, TRRUST; PMID 10809726, 10842315, 11092885, 11278336, 11901151, 11980644, 12016158, 12057991, 15525691, 15569856, 15772294, 15833882, 15994313, 16001969, 16339564, 16399783, 16424122, 16572115, 17363560, 17556653, 18032824, 18294142, 18367585, 18936204, 18945810, 20042607, 20237399, 20847443, 21104307, 22472290, 23172667, 23523690, 24967690, 9620167, 9988750]
3. FOSL2+JUND complex induces transcription of [this gene product] [DoRothEA-A, ExTRI, GEREDB, HTRI, NTNU.Curated, TFactS, TRRUST; PMID 10809726, 10842315, 11092885, 11278336, 11901151, 11980644, 12016158, 12057991, 15525691, 15569856, 15772294, 15833882, 15994313, 16001969, 16339564, 16399783, 16424122, 16572115, 17363560, 17556653, 18032824, 18294142, 18367585, 18936204, 18945810, 20042607, 20237399, 20847443, 21104307, 22472290, 23172667, 23523690, 24967690, 9620167, 9988750]
4. FOS+JUN complex induces transcription of [this gene product] [DoRothEA-A, ExTRI, GEREDB, HTRI, NTNU.Curated, TFactS, TRRUST; PMID 10809726, 10842315, 11092885, 11278336, 11901151, 11980644, 12016158, 12057991, 15525691, 15569856, 15772294, 15833882, 15994313, 16001969, 16339564, 16399783, 16424122, 16572115, 17363560, 17556653, 18032824, 18294142, 18367585, 18936204, 18945810, 20042607, 20237399, 20847443, 21104307, 22472290, 23172667, 23523690, 24967690, 9620167, 9988750]
5. FOS+JUNB complex induces transcription of [this gene product] [DoRothEA-A, ExTRI, GEREDB, HTRI, NTNU.Curated, TFactS, TRRUST; PMID 10809726, 10842315, 11092885, 11278336, 11901151, 11980644, 12016158, 12057991, 15525691, 15569856, 15772294, 15833882, 15994313, 16001969, 16339564, 16399783, 16424122, 16572115, 17363560, 17556653, 18032824, 18294142, 18367585, 18936204, 18945810, 20042607, 20237399, 20847443, 21104307, 22472290, 23172667, 23523690, 24967690, 9620167, 9988750]
6. FOS+JUND complex induces transcription of [this gene product] [DoRothEA-A, ExTRI, GEREDB, HTRI, NTNU.Curated, TFactS, TRRUST; PMID 10809726, 10842315, 11092885, 11278336, 11901151, 11980644, 12016158, 12057991, 15525691, 15569856, 15772294, 15833882, 15994313, 16001969, 16339564, 16399783, 16424122, 16572115, 17363560, 17556653, 18032824, 18294142, 18367585, 18936204, 18945810, 20042607, 20237399, 20847443, 21104307, 22472290, 23172667, 23523690, 24967690, 9620167, 9988750]
7. JUN complex induces transcription of [this gene product] [DoRothEA-A, ExTRI, GEREDB, HTRI, NTNU.Curated, TFactS, TRRUST; PMID 10809726, 10842315, 11092885, 11278336, 11901151, 11980644, 12016158, 12057991, 15525691, 15569856, 15772294, 15833882, 15994313, 16001969, 16339564, 16399783, 16424122, 16572115, 17363560, 17556653, 18032824, 18294142, 18367585, 18936204, 18945810, 20042607, 20237399, 20847443, 21104307, 22472290, 23172667, 23523690, 24967690, 9620167, 9988750]
8. JUNB complex induces transcription of [this gene product] [DoRothEA-A, ExTRI, GEREDB, HTRI, NTNU.Curated, TFactS, TRRUST; PMID 10809726, 10842315, 11092885, 11278336, 11901151, 11980644, 12016158, 12057991, 15525691, 15569856, 15772294, 15833882, 15994313, 16001969, 16339564, 16399783, 16424122, 16572115, 17363560, 17556653, 18032824, 18294142, 18367585, 18936204, 18945810, 20042607, 20237399, 20847443, 21104307, 22472290, 23172667, 23523690, 24967690, 9620167, 9988750]
9. JUNB+JUND complex induces transcription of [this gene product] [DoRothEA-A, ExTRI, GEREDB, HTRI, NTNU.Curated, TFactS, TRRUST; PMID 10809726, 10842315, 11092885, 11278336, 11901151, 11980644, 12016158, 12057991, 15525691, 15569856, 15772294, 15833882, 15994313, 16001969, 16339564, 16399783, 16424122, 16572115, 17363560, 17556653, 18032824, 18294142, 18367585, 18936204, 18945810, 20042607, 20237399, 20847443, 21104307, 22472290, 23172667, 23523690, 24967690, 9620167, 9988750]
10. JUND complex induces transcription of [this gene product] [DoRothEA-A, ExTRI, GEREDB, HTRI, NTNU.Curated, TFactS, TRRUST; PMID 10809726, 10842315, 11092885, 11278336, 11901151, 11980644, 12016158, 12057991, 15525691, 15569856, 15772294, 15833882, 15994313, 16001969, 16339564, 16399783, 16424122, 16572115, 17363560, 17556653, 18032824, 18294142, 18367585, 18936204, 18945810, 20042607, 20237399, 20847443, 21104307, 22472290, 23172667, 23523690, 24967690, 9620167, 9988750]
11. JUN+JUNB complex induces transcription of [this gene product] [DoRothEA-A, ExTRI, GEREDB, HTRI, NTNU.Curated, TFactS, TRRUST; PMID 10809726, 10842315, 11092885, 11278336, 11901151, 11980644, 12016158, 12057991, 15525691, 15569856, 15772294, 15833882, 15994313, 16001969, 16339564, 16399783, 16424122, 16572115, 17363560, 17556653, 18032824, 18294142, 18367585, 18936204, 18945810, 20042607, 20237399, 20847443, 21104307, 22472290, 23172667, 23523690, 24967690, 9620167, 9988750]
12. JUN+JUND complex induces transcription of [this gene product] [DoRothEA-A, ExTRI, GEREDB, HTRI, NTNU.Curated, TFactS, TRRUST; PMID 10809726, 10842315, 11092885, 11278336, 11901151, 11980644, 12016158, 12057991, 15525691, 15569856, 15772294, 15833882, 15994313, 16001969, 16339564, 16399783, 16424122, 16572115, 17363560, 17556653, 18032824, 18294142, 18367585, 18936204, 18945810, 20042607, 20237399, 20847443, 21104307, 22472290, 23172667, 23523690, 24967690, 9620167, 9988750]
13. CEBPB (CCAAT/enhancer-binding protein beta) activates (majority of sources) or inhibits [this gene product] [DoRothEA-A, ExTRI, HTRI, HTRIdb, JASPAR, KEGG, NTNU.Curated, RegNetwork, TFactS, TRED, TRRUST, DoRothEA confidence A; PMID 10631313, 10652293, 10724331, 10841183, 10956548, 11095928, 11259631, 11278846, 11522796, 11668179, 12086405, 12914528, 14645533, 14966110, 15221958, 15713664, 16399783, 16452236, 16699180, 16786175, 16820889, 16981245, 17556653, 18294142, 18367585, 18444174, 18650268, 18820298, 19908286, 20506344, 21150337, 22369775, 7559624]
14. NFKB1 (Nuclear factor NF-kappa-B p105 subunit) activates (majority of sources) or inhibits [this gene product] [ExTRI, KEGG, NTNU.Curated, RegNetwork, TFactS, TRED, TRRUST, DoRothEA confidence A; PMID 10827178, 11082190, 12067569, 12349897, 12466023, 12471036, 12622742, 12871860, 14988266, 15234907, 15368354, 15387324, 15517885, 15547942, 15555528, 15655349, 15997464, 16210649, 16624933, 16820889, 17556653, 17673602, 17767925, 18057724, 18294142, 18973191, 19618291, 19766095, 20103608, 20669087, 22001128, 9266823, 9988750]
15. JUN (Transcription factor Jun) induces transcription of [this gene product] [ARACNe-GTEx, DoRothEA-A, ExTRI, GEREDB, HTRI, HTRIdb, NTNU.Curated, RegNetwork, TFactS, TRED, TRRUST, DoRothEA confidence A; PMID 10668496, 10811116, 11234900, 11278336, 11356200, 11901151, 11980644, 12057991, 12086396, 15238218, 15525691, 15772294, 15994313, 16001969, 16007171, 16256955, 16339564, 17556653, 18097055, 18282182, 18294142, 19522015, 19783677, 19825968, 20237399, 22472290, 23523690, 9620167, 9686761, 9705326, 9830045, 9988750]
16. CREB1 (Cyclic AMP-responsive element-binding protein 1) induces transcription of [this gene product] [ExTRI, NTNU.Curated, RegNetwork, TFactS, TRED, TRRUST, DoRothEA confidence A; PMID 11092885, 11526505, 11668179, 14645533, 15213229, 15221958, 15289885, 16007171, 16256955, 16319525, 17186551, 17505916, 17524357, 17559081, 17632087, 17962194, 18515110, 19797430, 19925797, 20032081, 20954072, 21268077, 21668646, 22919060, 24378735]
17. CEBPG (CCAAT/enhancer-binding protein gamma) induces transcription of [this gene product] [ExTRI, NTNU.Curated; PMID 10692422, 11133817, 11522796, 11673276, 15221958, 16256955, 16399783, 17524357, 18362203, 21104307]
18. NR3C1 (Glucocorticoid receptor) represses transcription of [this gene product] [ExTRI, NTNU.Curated; PMID 10631313, 10701683, 10827178, 16198345, 18650268, 18657608, 18945810, 19797430, 9918831]
19. PPARA (Peroxisome proliferator-activated receptor alpha) inhibits (majority of sources) or activates [this gene product] [ExTRI, GEREDB, NTNU.Curated, RegNetwork, TRED, TRRUST, DoRothEA confidence A; PMID 11007963, 11412039, 11578780, 11840453, 11971025, 12388637, 18648741, 20022932, 21323895]
20. PPARG (Peroxisome proliferator-activated receptor gamma) inhibits (majority of sources) or activates [this gene product] [ExTRI, GEREDB, NTNU.Curated, RegNetwork, TRED, TRRUST, DoRothEA confidence A; PMID 10827178, 11278336, 11412039, 14555539, 16506021, 19578162, 19997048, 20234816, 20656057]
21. CEBPD (CCAAT/enhancer-binding protein delta) induces transcription of [this gene product] [DoRothEA-A, ExTRI, HTRI, HTRIdb, JASPAR, NTNU.Curated, RegNetwork, TFactS, TRED, TRRUST, DoRothEA confidence A; PMID 10841183, 10956548, 16256955, 16397300, 18820298, 19908286, 20506344, 7559624]
22. USF1 (Upstream stimulatory factor 1) represses transcription of [this gene product] [ExTRI, RegNetwork, TRED, TRRUST, DoRothEA confidence A; PMID 11356200, 11967217, 14660559, 15205395, 15927963, 17074806, 17186551, 18817855]
23. FOS (Protein c-Fos) induces transcription of [this gene product] [ARACNe-GTEx, DoRothEA-A, ExTRI, HTRI, HTRIdb, KEGG, RegNetwork, TRED, TRRUST, DoRothEA confidence A; PMID 11278336, 12057991, 15772294, 17440114, 17556653, 8906578, 9620167]
24. NFATC1 (Nuclear factor of activated T-cells, cytoplasmic 1) induces transcription of [this gene product] [ExTRI, GEREDB, KEGG, KEGG-MEDICUS, NTNU.Curated, PAZAR, SIGNOR; PMID 11423565, 16909108, 19748606, 21515435, 21871017, 10816557, 15632146]
25. HIF1A (Hypoxia-inducible factor 1-alpha) induces transcription of [this gene product] [DoRothEA-A, ExTRI, HTRI, HTRIdb, NTNU.Curated, TFe, DoRothEA confidence A; PMID 14507857, 16397226, 16818642, 19106818, 21149600, 23144021]
26. SP1 (Transcription factor Sp1) activates (majority of sources) or inhibits [this gene product] [ExTRI, NTNU.Curated, RegNetwork, TRED, TRRUST, DoRothEA confidence A; PMID 10825178, 15767339, 16840740, 17012241, 17616668, 23635401]
27. STAT1 (Signal transducer and activator of transcription 1-alpha/beta) induces transcription of [this gene product] [ExTRI, PAZAR, TRRUST, DoRothEA confidence A; PMID 10433370, 12586443, 16685393, 17016440, 17270146, 17505916]
28. ATF2 (Cyclic AMP-dependent transcription factor ATF-2) induces transcription of [this gene product] [DoRothEA-A, ExTRI, HTRI, HTRIdb, NTNU.Curated, RegNetwork, TRED, TRRUST, DoRothEA confidence A; PMID 11278336, 11901151, 12057991, 16007171, 17591797]
29. PPARD (Peroxisome proliferator-activated receptor delta) induces transcription of [this gene product] [ExTRI, GEREDB, NTNU.Curated; PMID 12901877, 16966336, 17178883, 17693664, 18566335]
30. CTNNB1 (Catenin beta-1) induces transcription of [this gene product] [Pavlidis2021, TFactS, TRRUST; PMID 11396184, 12154096, 15592796, 17945188]
31. EGR1 (Early growth response protein 1) activates (majority of sources) or inhibits [this gene product] [ARACNe-GTEx, GEREDB, PAZAR, TRRUST, DoRothEA confidence A; PMID 15517885, 17032742, 20546888, 20624458]
32. EP300 (Histone acetyltransferase p300) induces transcription of [this gene product] [TRRUST; PMID 12057991, 12471036, 17237818, 17395887]
33. ETV4 (ETS translocation variant 4) induces transcription of [this gene product] [ExTRI, GOA, NTNU.Curated, RegNetwork, TRED, TRRUST, DoRothEA confidence A; PMID 11274170, 11901151, 21150337, 24983502]
34. SP3 (Transcription factor Sp3) induces transcription of [this gene product] [ExTRI, NTNU.Curated; PMID 10825178, 16840740, 17012241, 17616668]
35. STAT3 (Signal transducer and activator of transcription 3) induces transcription of [this gene product] [ExTRI, KEGG, NTNU.Curated, Pavlidis2021, TRRUST, DoRothEA confidence A; PMID 14688368, 20145033, 21172343, 24127267]
36. STAT5A (Signal transducer and activator of transcription 5A) induces transcription of [this gene product] [ExTRI, GEREDB, NTNU.Curated; PMID 10433370, 16585602, 21617857, 9551919]
37. USF2 (Upstream stimulatory factor 2) induces transcription of [this gene product] [DoRothEA-A, ExTRI, HTRI, HTRIdb, NTNU.Curated, RegNetwork, TRED, TRRUST, DoRothEA confidence A; PMID 11967217, 12057991, 14660559, 17186551]
38. APC (Adenomatous polyposis coli protein) represses transcription of [this gene product] [TRRUST; PMID 10772828, 11396184, 12566320]
39. CEBPA (CCAAT/enhancer-binding protein alpha) induces transcription of [this gene product] [DoRothEA-A, ExTRI, HTRI, HTRIdb, NTNU.Curated, RegNetwork, TFactS, TRED, DoRothEA confidence A; PMID 10956548, 12914528, 20506344]
40. HMGA1 (High mobility group protein HMG-I/HMG-Y) induces transcription of [this gene product] [ExTRI, TRRUST, DoRothEA confidence D; PMID 17483309, 22898640, 9710122]
41. NFATC2 (Nuclear factor of activated T-cells, cytoplasmic 2) induces transcription of [this gene product] [ExTRI, KEGG, KEGG-MEDICUS, NTNU.Curated, SIGNOR, TFactS; PMID 18006811, 21871017, 23105117]
42. NFATC3 (Nuclear factor of activated T-cells, cytoplasmic 3) induces transcription of [this gene product] [ExTRI, KEGG-MEDICUS, NTNU.Curated, SIGNOR; PMID 21642596, 21871017, 24291639]
43. NFATC4 (Nuclear factor of activated T-cells, cytoplasmic 4) induces transcription of [this gene product] [ExTRI, GEREDB, KEGG-MEDICUS, SIGNOR; PMID 16718377, 16803872, 21871017]
44. NFIL3 (Nuclear factor interleukin-3-regulated protein) represses transcription of [this gene product] [ExTRI, GEREDB, NTNU.Curated, TRRUST, DoRothEA confidence D; PMID 12743120, 1620116, 21212137]
45. PGR (Progesterone receptor) represses transcription of [this gene product] [ExTRI, GEREDB, NTNU.Curated, TRRUST, DoRothEA confidence D; PMID 16772530, 18048499, 18483177]
46. TP53 (Cellular tumor antigen p53) represses transcription of [this gene product] [ExTRI, NTNU.Curated, RegNetwork, TRED, DoRothEA confidence D; PMID 10196169, 11161397, 16682957]
47. AR (Androgen receptor) represses transcription of [this gene product] [ExTRI, RegNetwork, TRED, TRRUST, DoRothEA confidence A; PMID 16317058, 18386814]
48. ATF1 (Cyclic AMP-dependent transcription factor ATF-1) induces transcription of [this gene product] [ExTRI, NTNU.Curated, RegNetwork, TRED, DoRothEA confidence D; PMID 11526505, 12164941]
49. ATF4 (Cyclic AMP-dependent transcription factor ATF-4) induces transcription of [this gene product] [DoRothEA-A, ExTRI, HTRI, HTRIdb, NTNU.Curated, RegNetwork, TRED, TRRUST, DoRothEA confidence A; PMID 12057991, 21244365]
50. CDX1 (Homeobox protein CDX-1) induces transcription of [this gene product] [ExTRI, TRRUST, DoRothEA confidence D; PMID 18775915, 21613300]
51. CDX2 (Homeobox protein CDX-2) represses transcription of [this gene product] [ExTRI, GEREDB, NTNU.Curated, TRRUST, DoRothEA confidence D; PMID 15013430, 17876541]
52. ELK1 (ETS domain-containing protein Elk-1) induces transcription of [this gene product] [ExTRI, NTNU.Curated; PMID 17505916, 23818898]
53. ENO1 (Alpha-enolase) represses transcription of [this gene product] [ExTRI, NTNU.Curated, TRRUST; PMID 19846662, 23421821]
54. FOXM1 (Forkhead box protein M1) induces transcription of [this gene product] [ExTRI, GEREDB, NTNU.Curated; PMID 18345025, 23635401]
55. FOXP3 (Forkhead box protein P3) induces transcription of [this gene product] [ExTRI, NTNU.Curated; PMID 16785520, 24308961]
56. HIVEP1 (Zinc finger protein 40) represses transcription of [this gene product] [NTNU.Curated; PMID 19846662, 23421821]
57. LEF1 (Lymphoid enhancer-binding factor 1) induces transcription of [this gene product] [ExTRI, GEREDB, NTNU.Curated, Pavlidis2021; PMID 17945188, 19783677]
58. MYB (Transcriptional activator Myb) induces transcription of [this gene product] [ExTRI, GEREDB, NTNU.Curated, RegNetwork, TRED, DoRothEA confidence D; PMID 10766162, 15867358]
59. NFE2L2 (Nuclear factor erythroid 2-related factor 2) represses transcription of [this gene product] [ExTRI, GEREDB, NTNU.Curated; PMID 16172382, 22911891]
60. NR0B2 (Nuclear receptor subfamily 0 group B member 2) induces transcription of [this gene product] [ExTRI, TRRUST; PMID 18775915, 21613300]
61. NR1D1 (Nuclear receptor subfamily 1 group D member 1) induces transcription of [this gene product] [ExTRI, GEREDB, NTNU.Curated; PMID 15013753, 15733732]
62. RARB (Retinoic acid receptor beta) represses transcription of [this gene product] [ExTRI, NTNU.Curated, RegNetwork, TRED, DoRothEA confidence D; PMID 11821953, 16170369]
63. RUNX2 (Runt-related transcription factor 2) induces transcription of [this gene product] [ExTRI, NTNU.Curated, TFactS; PMID 16476583, 22713854]
64. TBP (TATA-box-binding protein) induces transcription of [this gene product] [ExTRI, NTNU.Curated; PMID 10196169, 18204072]
65. TCF7L2 (Transcription factor 7-like 2) induces transcription of [this gene product] [NTNU.Curated, TRRUST, DoRothEA confidence D; PMID 11396184, 12566320]
66. CREBBP (Histone lysine acetyltransferase CREBBP) induces transcription of [this gene product] [TRRUST; PMID 11278336]
67. DDIT3 (DNA damage-inducible transcript 3 protein) induces transcription of [this gene product] [ExTRI, NTNU.Curated; PMID 21150337]
68. DDIT3 (DDIT3 upstream open reading frame protein) induces transcription of [this gene product] [ExTRI, NTNU.Curated; PMID 21150337]
69. DNMT1 (DNA (cytosine-5)-methyltransferase 1) induces transcription of [this gene product] [ExTRI, NTNU.Curated; PMID 24652950]
70. DR1 (Protein Dr1) induces transcription of [this gene product] [TRRUST, DoRothEA confidence D; PMID 11840453]
71. E2F1 (Transcription factor E2F1) induces transcription of [this gene product] [ENCODE-proximal, ExTRI, NTNU.Curated; PMID 15867358]
72. EGR2 (E3 SUMO-protein ligase EGR2) induces transcription of [this gene product] [ARACNe-GTEx, TRRUST, DoRothEA confidence D; PMID 24007274]
73. ELF3 (ETS-related transcription factor Elf-3) induces transcription of [this gene product] [ExTRI, NTNU.Curated, TRRUST, DoRothEA confidence D; PMID 15794755]
74. ETS1 (Protein C-ets-1) induces transcription of [this gene product] [ExTRI, NTNU.Curated, PAZAR, RegNetwork, TRED, DoRothEA confidence A; PMID 17505916]
75. ETV5 (ETS translocation variant 5) induces transcription of [this gene product] [ExTRI, NTNU.Curated; PMID 18492810]
76. EZH2 (Histone-lysine N-methyltransferase EZH2) induces transcription of [this gene product] [ExTRI, NTNU.Curated; PMID 24652950]
77. FOXL2 (Forkhead box protein L2) represses transcription of [this gene product] [GEREDB, TFe, DoRothEA confidence A; PMID 19797124]
78. HDAC1 (Histone deacetylase 1) induces transcription of [this gene product] [TRRUST; PMID 17395887]
79. HDAC4 (Histone deacetylase 4) induces transcription of [this gene product] [TRRUST; PMID 18820298]
80. HSF1 (Heat shock factor protein 1) induces transcription of [this gene product] [ExTRI, NTNU.Curated; PMID 22347460]
81. ID1 (DNA-binding protein inhibitor ID-1) induces transcription of [this gene product] [ExTRI, NTNU.Curated; PMID 23657791]
82. ING4 (Inhibitor of growth protein 4) represses transcription of [this gene product] [TRRUST; PMID 18399550]
83. IRX1 (Iroquois-class homeodomain protein IRX-1) induces transcription of [this gene product] [SIGNOR; PMID 20440264]
84. JUNB (Transcription factor JunB) induces transcription of [this gene product] [ARACNe-GTEx, DoRothEA-A, HTRI, HTRIdb, TRRUST, DoRothEA confidence A; PMID 9620167]
85. JUND (Transcription factor JunD) induces transcription of [this gene product] [TRRUST, DoRothEA confidence D; PMID 9620167]
86. KLF4 (Krueppel-like factor 4) induces transcription of [this gene product] [ExTRI, GEREDB, NTNU.Curated; PMID 20946687]
87. MITF (Microphthalmia-associated transcription factor) induces transcription of [this gene product] [NTNU.Curated; PMID 24471568]
88. NCOA2 (Nuclear receptor coactivator 2) induces transcription of [this gene product] [ExTRI, NTNU.Curated; PMID 18945810]
89. NCOR1 (Nuclear receptor corepressor 1) represses transcription of [this gene product] [ExTRI, NTNU.Curated; PMID 17440114]
90. NFKB2 (Nuclear factor NF-kappa-B p100 subunit) induces transcription of [this gene product] [ARACNe-GTEx, ExTRI, KEGG, NTNU.Curated, DoRothEA confidence D; PMID 9988750]
91. NKRF (NF-kappa-B-repressing factor) induces transcription of [this gene product] [ExTRI, NTNU.Curated; PMID 23808420]
92. NR2F2 (COUP transcription factor 2) represses transcription of [this gene product] [ExTRI, NTNU.Curated; PMID 24423359]
93. RBPJ (Recombining binding protein suppressor of hairless) induces transcription of [this gene product] [ExTRI, NTNU.Curated; PMID 21976141]
94. RORA (Nuclear receptor ROR-alpha) induces transcription of [this gene product] [ExTRI, NTNU.Curated; PMID 11252722]
95. RUNX1 (Runt-related transcription factor 1) induces transcription of [this gene product] [ExTRI, NTNU.Curated; PMID 19342459]
96. SETBP1 (SET-binding protein) represses transcription of [this gene product] [TRRUST, DoRothEA confidence D; PMID 18419541]
97. SREBF1 (Sterol regulatory element-binding protein 1) induces transcription of [this gene product] [ExTRI, NTNU.Curated, TFactS, DoRothEA confidence D; PMID 15716578]
98. STAT2 (Signal transducer and activator of transcription 2) induces transcription of [this gene product] [TRRUST, DoRothEA confidence D; PMID 12586443]
99. STAT6 (Signal transducer and activator of transcription 6) induces transcription of [this gene product] [ExTRI, HTRI, HTRIdb, TRRUST, DoRothEA confidence D; PMID 17237818]
100. TFAP2A (Transcription factor AP-2-alpha) induces transcription of [this gene product] [GEREDB, JASPAR, RegNetwork, TRED, TRRUST, DoRothEA confidence A; PMID 16423197]
101. TP63 (Tumor protein 63) induces transcription of [this gene product] [ExTRI, NTNU.Curated; PMID 21150337]
102. TTF1 (Transcription termination factor 1) represses transcription of [this gene product] [ExTRI, NTNU.Curated; PMID 22174936]
103. YY1 (Transcriptional repressor protein YY1) induces transcription of [this gene product] [ExTRI, NTNU.Curated, Pavlidis2021; PMID 17220375]
104. Transcription factors without a cited paper, each induces transcription of [this gene product]: AHR+ARNT [KEGG-MEDICUS]
105. Transcription factors without a cited paper, each regulates transcription of [this gene product]: E2F4 [PAZAR, RegNetwork, TRED, DoRothEA confidence A]
106. hsa-miR-101-3p targets the mRNA of [this gene product] [miRTarBase, miRecords, ncRDeathDB; PMID 19133256, 23013439, 23608225, 26530100, 26556718, 25109742]
107. hsa-miR-26b-5p targets the mRNA of [this gene product] [miRTarBase; PMID 20100477, 23374284, 25483152, 27769043]
108. hsa-miR-146;hsa-miR-146a targets the mRNA of [this gene product] [miRTarBase; PMID 25047043, 25767384, 36409752]
109. hsa-miR-26a-5p targets the mRNA of [this gene product] [miRTarBase; PMID 26959737, 27900011, 35783137]
110. hsa-miR-101* targets the mRNA of [this gene product] [ncRDeathDB; PMID 23013439, 25109742]
111. hsa-miR-143 targets the mRNA of [this gene product] [miRTarBase; PMID 21790228, 24105952]
112. hsa-miR-143* targets the mRNA of [this gene product] [miRTarBase; PMID 24616567]
113. hsa-miR-144-3p targets the mRNA of [this gene product] [miRTarBase; PMID 26959737]
114. hsa-miR-16 targets the mRNA of [this gene product] [miRTarBase; PMID 23226427]
115. hsa-miR-199a* targets the mRNA of [this gene product] [miRTarBase; PMID 22294637]
116. hsa-miR-199a-5p targets the mRNA of [this gene product] [miRTarBase; PMID 24413338]
117. hsa-miR-542-3p targets the mRNA of [this gene product] [miRTarBase; PMID 33785768]
118. hsa-miR-558 targets the mRNA of [this gene product] [miRTarBase; PMID 23611898]
119. hsa-miR-589-5p targets the mRNA of [this gene product] [miRTarBase; PMID 23999091]
120. Small molecules without a cited paper, each acts on [this gene product]: 5426, 60953 [CancerDrugsDB]
121. Phosphorylation at Tyr120 by LYN [PhosphoSite, SIGNOR; PMID 24970799]
122. Phosphorylation at Tyr446 by FYN [PhosphoSite, REACH, SIGNOR, Sparser; PMID 24970799]
123. Binding partners, no direction known: EPHB2 [KEGG]; MAPK1 [KEGG]; MAPK4 [KEGG]; MAPK7 [KEGG]; NUCB1 [HINT, HPRD, SPIKE; PMID 18493301, 8643612, 16189514]; [this gene product] [BioGRID, HINT, HPRD; PMID 16606823, 21467029, 23955344, 27226593, 10811226, 26859324, 27710942, 14667819]; SUMO1 [HINT, InnateDB; PMID 16397300, 18820298, 21187340]

Intercellular roles and location: cell surface, cell surface ligand, extracellular, intracellular, intracellular intercellular related, receptor
NetPath pathways: Advanced glycation end-products (AGE/RAGE)

Target: PTGS2 (part 2 of 2)
Identifier: P35354
Protein name: Prostaglandin G/H synthase 2